Text mining of the figure suggests these Homo sapiens genes: SULT1A1, ST8SIA4, SERPINA2, SERPINA1, HIVEP2-DT, FIM1, CHRNE

Caption: Overview of genetic regulation of chemosensory gene clusters in P. aeruginosa. Activation and repression are represented by triangular and flat arrowheads, respectively. CW, cell wall; Pi, inorganic phosphate; AHL, N-acyl homoserine lactone.
Paper: Pseudomonas aeruginosa as a Model To Study Chemosensory Pathway Signaling. Miguel A. Matilla, et al. Microbiol Mol Biol Rev. 2021 Mar;85(1):e00151-20. PMC7849354, F9
Pathway figure: Pseudomonas aeruginosa as a Model To Study Chemosensory Pathway Signaling
